Pathway figure: Bicuspid Aortic Valve: Genetic and Clinical Insights
Paper: Bicuspid Aortic Valve: Genetic and Clinical Insights. Idit Tessler, et al. Aorta (Stamford). 2021 Aug;9(4):139-146. PMC8642070, F4
Text mining of the figure suggests these Homo sapiens genes: SMARCA4, JARID2, NCSTN
Text mining of the figure suggests these Mus musculus genes: Smarca4, Jarid2, Ncstn, Csl

Caption: Bicuspid aortic valve (BAV)–associated pathways. ( A ) NOTCH pathway. A graphical representation of NOTCH pathway activation: (1) NOTCH receptor extracellular domain binds to its ligand's extracellular domain; (2) Notch ligand ubiquitination allowing endocytosis of the ligand in the signal-sending cell; (3) then, the notch receptor undergoes sequential proteolytic cleavages that result in the release of the Notch intracellular domain (NICD) and the notch extracellular domain; and (4) the NICD translocates to the nucleus and acts as a transcriptional regulator. *Genes associated with BAV: MIB1 KO mice developed; JAG1 was associated with BAV in family and mice studies; Variants in SMARCA4 , JARID2 and MAML were identified in familial BAV. ( B ) TGF-β signaling pathway. The interaction between the TGF-β signaling pathway and the SMAD proteins: (1) TGF-β binding to its receptors triggering the signaling activation in the receiving cell; among others modifiers, the signal transduction is regulated by the SMAD proteins, while SMAD6 functions as the negative regulator; and (3) nuclear regulation affects cell proliferation, differentiation and growth. JARID2 , Jumonji and AT-rich interaction domain containing 2; MAML , mastermind-like transcriptional coactivator; MIB1 , mindbomb 1 SMARCA4 , SWI/SNF-related, matrix-associated, actin-dependent regulator of chromatin, subfamily A, member 4; TGF-β , transforming growth factor beta 1. Image modified from Guo et al.
